Organism: Homo sapiens

Regulation collected from pathway and interaction resources:
1. MYC (Myc proto-oncogene protein) induces transcription of [this gene product] [DoRothEA-A, HTRI, HTRIdb, RegNetwork, TRED, DoRothEA confidence A; PMID 12747840]

Intercellular roles and location: intracellular

Target: MTERF1
Identifier: Q99551
Protein name: Transcription termination factor 1, mitochondrial